Reaction: H2O + 1-Acyl-sn-glycero-3-phosphocholine <-> Fatty acid + sn-Glycero-3-phosphocholine (SABIO-RK)